EIF3M: innate immunity interactions
Curated in InnateDB. Organism: Homo sapiens.

- Phosphorylation of EIF3M by SRPK1 (phosphorylation reaction; SRPK1 as enzyme, EIF3M as enzyme target). protein kinase assay, PMID 23602568